# F2R-F2RL2 complex

Organism: Homo sapiens
Source: CORUM
Cell line: HEK293T cells
Purification: bioluminescence resonance energy transfer
Reference: PMID 17376866

Thrombin activates endothelial cell signaling by cleaving the protease-activated receptor-1 (PAR1). The study demonstrates the crucial role of PAR3 in potentiating the responsiveness of PAR1 to thrombin. PAR1 had comparable dimerization affinity for PAR3 as for itself. Increased Galpha(13) coupling was observed between the PAR1/3 heterodimer compared with the PAR1/1 homodimer. Knockdown of PAR3 moderated the PAR1-activated increase in endothelial permeability. These results demonstrate a role of PAR3 in allosterically regulating PAR1 signaling governing increased endothelial permeability. PAR3 directly dimerizes with PAR1 to induce a specific PAR1/G(alpha)13-binding conformation that favors G(alpha)13 activation (PMID: 17376866).

Subunits (2):
- F2R (coagulation factor II thrombin receptor): Proteinase-activated receptor 1
- F2RL2 (coagulation factor II thrombin receptor like 2): Proteinase-activated receptor 3

Synonyms: PAR1-PAR3 complex
Functions: inflammatory response; G protein-coupled receptor signaling pathway; thrombin-activated receptor signaling pathway
Disease: Thrombin generation during thrombosis contributes to the pathophysiology of multiple thrombosis-related diseases such as acute lung injury resulting increased endothelial permeability, vascular inflammation, and edema formation. These complications are the result of thrombin activation of protease-activated receptor-1 (PAR1) (PMID: 17376866).
